# C1c-C1c:*-*:C1b+C1c+O1a-C1b+C1c+O1a
KEGG reaction class RC01479 (atom-type changes at the reaction centre, the different atoms and the matched atoms)

[Substrate-product pairs]
* D-Xylulose 5-phosphate / L-Ribulose 5-phosphate
* 7,8-Dihydroneopterin / 7,8-Dihydromonapterin
* 7,8-Dihydroneopterin 3'-triphosphate / 7,8-Dihydromonapterin 3'-triphosphate

[Reactions]
* L-Ribulose 5-phosphate <=> D-Xylulose 5-phosphate (R05850)
* 7,8-Dihydroneopterin <=> 7,8-Dihydromonapterin (R11073)
* 7,8-Dihydroneopterin 3'-triphosphate <=> 7,8-Dihydromonapterin 3'-triphosphate (R11082)

[Pathways]
* Pentose and glucuronate interconversions (rn00040)
* Ascorbate and aldarate metabolism (rn00053)
* Folate biosynthesis (rn00790)
* Metabolic pathways (rn01100)
* Microbial metabolism in diverse environments (rn01120)

[Orthologs]
* 7,8-dihydroneopterin aldolase/epimerase/oxygenase [EC:4.1.2.25 5.1.99.8 1.13.11.81] (K01633)
* L-ribulose-5-phosphate 4-epimerase [EC:5.1.3.4] (K03077)
* D-erythro-7,8-dihydroneopterin triphosphate epimerase [EC:5.1.99.7] (K07589)
